Pathway: lipoprotein biosynthesis (diacylglyceryl transfer)
Organism: Escherichia coli O9:H4 (strain HS)

Class: Protein modification

Member: Phosphatidylglycerol--prolipoprotein diacylglyceryl transferase, gene lgt (EcHS_A2974), UniProt A8A3W1, EC 2.5.1.145
  L-cysteinyl-[prolipoprotein] + a 1,2-diacyl-sn-glycero-3-phospho-(1'-sn-glycerol) = an S-1,2-diacyl-sn-glyceryl-L-cysteinyl-[prolipoprotein] + sn-glycerol 1-phosphate + H(+) [RHEA:56712]
  Location: Cell inner membrane; Multi-pass membrane protein
  Evidence for the pathway: by sequence model
